hydroxymethylpyrimidine kinase (EC 2.7.1.49): catalytic mechanism

HMPP kinase is a key enzyme in the biosynthetic pathway for the formation of thiamine. The bacterial form of the enzyme described here is a member of the ribokinase/sugar kinase family, meaning that it displays significant sequence and structural homology with a large number of kinases with different substrates such as Adenosine kinase. It is unusual however because it is able to catalyse two consecutive steps in the synthesis of thiamine; phosphorylation of 4-amino-5-hydroxymethyl-5-methyl pyrimidine (HM) to give HMP followed by phosphorylation of HMP to give HMPP. This makes studying the enzyme interesting for understanding the specificity of the active site.
Reference protein: Hydroxymethylpyrimidine/phosphomethylpyrimidine kinase, thiD (P55882) of Salmonella typhimurium (strain LT2 / SGSC1412 / ATCC 700720)
Reaction: 4-amino-5-hydroxymethyl-2-methylpyrimidine (CHEBI:16892) + ATP(4-) (CHEBI:30616) => 4-amino-2-methyl-5-phosphonatooxymethylpyrimidine(2-) (CHEBI:58354) + ADP(3-) (CHEBI:456216) + hydron (CHEBI:15378)

Mechanism proposal 1 (rating 3 of 3): HMPP kinase catalyses an SN2 type in line displacement reaction where the substrate acts as the nucleophile to attack the gamma phosphate of ATP, forming a pentavalent phosphate transition state. This is stabilised by Mg2+and Lys 176 at the active site, and collapses to release the end products. Gly210, along with Thr211, Gly212 and Cys213 form the anion hole which also helps stabilise the transition state. A subsequent phosphorylation of the product HMP-P occurs by a similar in line displacement in an overlapping active site.
Step 1. 
Chemical components: bimolecular nucleophilic substitution
References: Crystal Structure of 4-Amino-5-Hydroxymethyl-2- Methylpyrimidine Phosphate Kinase from Salmonella typhimurium at 2.3 Å Resolution (PMID:11839308)

Catalytic residues:
- Thr208 (Thr208 in PDB 1jxh chain A, CATH 3.40.1190.20): metal ligand
- Thr208 (Thr208 in PDB 1jxh chain A, CATH 3.40.1190.20), main-C: metal ligand
- Thr211 (Thr211 in PDB 1jxh chain A, CATH 3.40.1190.20), main-N: electrostatic stabiliser
- Gly212 (Gly212 in PDB 1jxh chain A, CATH 3.40.1190.20), main-N: electrostatic stabiliser
- Cys213 (Cys213 in PDB 1jxh chain A, CATH 3.40.1190.20): electrostatic stabiliser
- Lys176 (Lys176 in PDB 1jxh chain A, CATH 3.40.1190.20): electrostatic stabiliser
- Gly210 (Gly210 in PDB 1jxh chain A, CATH 3.40.1190.20), main-N: electrostatic stabiliser
